MARK2: pathway-derived functional interactions
Reactome functional interaction network. Organism: Homo sapiens.

- MARK2 acts on [activation] MAP2, MAPT, MIB1.
- MARK2 is acted on by [activation] CAB39, STK11, STRADA, STRADB.